Pathway figure: During atrial pacing at 900 ms cycle length (A1), a ventricular premature beat is delivered 700 ms after the last atrial stimulation (V2), followed by an atrial stimulation (A2)
Paper: Ventricular premature pacing to reveal slow pathway conduction: A case of dual ventricular response with ventriculoatrial block. Koji Higuchi, et al. HeartRhythm Case Rep. 2020 Oct;6(10):765-769. PMC7573365, F2
Possible Homo sapiens genes, matched automatically to the figure's text: AKR1B10, HTN3, FURIN, FASTK, ELK3

Caption: During atrial pacing at 900 ms cycle length (A1), a ventricular premature beat is delivered 700 ms after the last atrial stimulation (V2), followed by an atrial stimulation (A2). A2 then invariably conducted via a long slow pathway (SP) to the ventricle (V3). Upper panel: Surface electrocardiogram and intracardiac electrograms. Lower panel: Laddergram. Black and red arrows with large and small dotted lines depict each pathway (antegrade fast pathway [FP] and SP, retrograde FP and SP). Blue bar shows effective refractory periods (ERPs) of FP. Yellow bars show ERPs of SP. Conduction via the antegrade FP by a stimulus from high right atrium (HRA) (a). Conduction via the antegrade SP collided with (or interfered by) conduction via the retrograde SP distally (b). Conduction via the retrograde FP after V2 collided with conduction from the antegrade FP by a stimulus from HRA (A2) (c). Since the conduction via the retrograde SP by V2 terminated distally, ERP of the SP ended before the SP conduction of A2 arrived at the distal site of retrograde block, thus allowing A2 to propagate to the His via the antegrade SP (d).
